MNXR169112: reaction in the MetaNetX namespace

Reaction: H(+) (MNXM1) + (9Z-octadecenoyl)-glycerol (MNXM62427) + octanoate (MNXM750) = dioctanoylglycerol (MNXM730423) + H2O (WATER)
Mass and charge balanced.
Compounds:
- H(+) (MNXM1; mnx:PROTON), H, charge 1, SMILES [H+]
- (9Z-octadecenoyl)-glycerol (MNXM62427; chebi:75937), C3H6O3*2, charge 0, SMILES [*]OCC(CO)O[*]
- octanoate (MNXM750; chebi:25646), C8H15O2, charge -1, SMILES CCCCCCCC(=O)[O-]
- dioctanoylglycerol (MNXM730423; chebi:88066), C11H20O4*2, charge 0, SMILES [*]OCC(COC(=O)CCCCCCC)O[*]
- H2O (WATER; mnx:WATER), H2O, charge 0, SMILES [H]O[H]

The same reaction in each source database:
- Rhea 47880: dioctanoylglycerol + H2O = octanoylglycerol + octanoate + H(+)
